Target: SERTAD3
Organism: Homo sapiens
Identifier: Q9UJW9
Protein name: SERTA domain-containing protein 3

Regulation collected from pathway and interaction resources:
- E2F4 (Transcription factor E2F4) regulates transcription of SERTAD3 [HOCOMOCO, HTRIdb, PAZAR, DoRothEA confidence C; PMID 17531812]
- Binding partners, no direction known: RPA2 [HPRD, IntAct, Lit-BM-17; PMID 10982866]; SNRPB [HuRI, IntAct; PMID 32296183]; UBL5 [HuRI, IntAct; PMID 32296183]; USHBP1 [HPRD, HuRI, InnateDB, IntAct, SPIKE; PMID 16189514, 19060904, 32296183, 16713569]

Intercellular roles and location: intracellular